Organism: Arabidopsis thaliana
Assembly: Heterotetramer

Components:
- jasmonates (CHEBI:24937), 1 copy
- zinc(2+) (CHEBI:29105), 3 copies
- COI1 (Coronatine-insensitive protein 1, UniProt O04197), 1 copy
- RBX1B (RING-box protein 1b, UniProt Q9M2B0), 1 copy
- ASK3 (SKP1-like protein 3, UniProt Q9SL93), 1 copy
- CUL2 (Cullin-2, UniProt Q9SRZ0), 1 copy

EC: 2.3.2.27
Evidence: biological system reconstruction evidence based on inference from background scientific knowledge used in manual assertion (ECO:0005547)
References: PMID 21554755, PMID 20927106

Complex: SCF(COI1) ubiquitin ligase complex, variant CUL2-RBX1B-ASK3
Complex Portal accession: CPX-1494
Also called: CRL1 complex; Cullin-RING Ligase 1 complex; Cullin-RING ubiquitin Ligase 1 complex; Cullin-Really Interesting New Gene E3 Ligase 1; Cullin-RING E3 ubiquitin ligase 1; SCF-COI1 ubiquitin-ligase complex

SCF(COI1) is a member of the SCF (Skp1-Cullin-F-box) E3 ubiquitin ligase family, which catalyse the last step of ubiquitination cascade, promoting transfer of ubiquitin from an E2 enzyme to form a covalent bond with a substrate lysine. It perceives jasmonate signal and degrades Jasmonate ZIM Domain (JAZ) proteins, which repress the transcription factor MYC2 (Q39204) that binds to cis-acting elements of jasmonate response genes.

Properties: CUL2 is rigid and elongated and functions as a scaffold in the complex. ASK3 binds to the N-terminal Cullin repeat region 1 of CUL2 (CR1) and acts as an adapter recruiting the F-box protein COI1 which binds jasmonate and the substrate JAZ proteins. RBX1B binds to the C-terminal cullin-homology domain of CUL2 (CH) and recruits the E2 enzyme. N-terminal tri-helical F-box motif of COI1 binds to ASK3 via its C-terminal horseshoe-shaped solenoid domain formed by 18 tandem leucine-rich repeats (LRR). The top surface of the COI1 LRR domain has three long intra-repeat loops (loop-2, loop-12 and loop-14) that are involved in hormone and polypeptide substrate binding. The short Glu200-Val220 sequence of JAZ family protein TIFY10A (Q9LMA8) functions as the JAZ1 degron. Inositol pentakisphosphate functions as a cofactor of COI1 and potentiates jasmonate perception by the complex.

Gene Ontology: SCF ubiquitin ligase complex (GO:0019005); jasmonic acid mediated signaling pathway (GO:0009867); response to jasmonic acid (GO:0009753)